AMP biosynthesis via salvage pathway in Acinetobacter baumannii (strain SDF)

Class: Purine metabolism

Sub-pathway: AMP from ADP
Step 1 of 1: Adenylate kinase, gene adk (ABSDF2364), UniProt B0VSA9, EC 2.7.4.3
  AMP + ATP = 2 ADP [RHEA:12973]
  Location: Cytoplasm
  Evidence for the pathway: by sequence model
